MNXR207029: reaction in the MetaNetX namespace

Reaction: PMF (MNXM01) [side 1] + Tryptophanyl-Isoleucyl-Tryptophan (MNXM1560784) [side 1] = PMF (MNXM01) [side 2] + Tryptophanyl-Isoleucyl-Tryptophan (MNXM1560784) [side 2]
Mass and charge balanced. Transport between compartments.
Compounds:
- PMF (MNXM01; mnx:PMF), H, charge 1, SMILES [H+]
- Tryptophanyl-Isoleucyl-Tryptophan (MNXM1560784; vmhM:trpiletrp), C28H33N5O4, charge 0, SMILES CCC(C)C(N=C(O)C(N)CC1=CNC2=CC=CC=C12)C(O)=NC(CC1=CNC2=CC=CC=C12)C(=O)O

The same reaction in each source database:
- VMH TRPILETRPt: h [extracellular] + Tryptophanyl-Isoleucyl-Tryptophan [extracellular] => h [cytosol] + Tryptophanyl-Isoleucyl-Tryptophan [cytosol]
